COPB2: innate immunity interactions
Curated in InnateDB. Organism: Homo sapiens.

COPB2 interacts with Stat3 (physical association). pull down, epithelial cell, embryonic kidney cell line, PMID 24013128